Organism: Roseovarius sp. 217
Source: RegPrecise 3
Regulator type: Transcription factor
Size: 7 genes in 2 operons
Method: comparative genomics reconstruction; positions are relative to the first gene's start codon

Regulated operons:
- dadA-potD-potA-potB-potC. Site: AATTGGTCTG-(12)-AATTGGATAT-(6)-AAGTCCAATG at -179 (score 11.8). Genes: dadA (ROS217_07310): putative D-amino acid oxidoreductase; potD (ROS217_07315): spermidine/putrescine ABC transporter, periplasmic substrate-binding protein; potA (ROS217_07320): spermidine/putrescine ABC transporter, ATP-binding protein; potB (ROS217_07325): spermidine/putrescine ABC transporter, permease protein; potC (ROS217_07330): spermidine/putrescine ABC transporter, permease protein.
- COG4948-ROS217_07305. Site: AAATGGACTG-(13)-GAGTGGAGCT-(5)-CGAACCGCTT at -87 (score 13.3). Genes: COG4948 (ROS217_07300): Muconolactone isomerase (EC 5.3.3.4); ROS217_07305: Transcriptional regulator, GntR family domain / Aspartate aminotransferase (EC 2.6.1.1).

Regulon: SPOA0379 regulon
Regulator family: GntR/MocR
Regulator locus tag: ROS217_07305
Regulog: SPOA0379 - Rhodobacterales
